lipoteichoic acid glycosylation protein
KEGG ortholog K25619
Symbol: yfhO

Reactions catalysed
n beta-GlcNAc-P-undecaprenol + Polyglycerolphosphate lipoteichoic acid <=> n di-trans,poly-cis-Undecaprenyl phosphate + G13185 (R12811)

Pathways
Teichoic acid biosynthesis (map00552)

Functional classification
KEGG Orthology (KO) > Brite Hierarchies > Protein families: metabolism > Glycosyltransferases
Glycosyltransferases > Polysaccharide > Bacterial polysaccharide (excluding LPS)
Glycosyltransferase reactions [br08203.html] > N-Acetylglucosaminyltransferase reactions

Genes in model organisms
Bacillus subtilis subsp. subtilis 168: yfhO

Cross-references
COG: COG4485

References
Inoue H et al. A putative bactoprenol glycosyltransferase, CsbB, in Bacillus subtilis activates SigM in the absence of co-transcribed YfhO. Biochem Biophys Res Commun 436:6-11 (2013) PMID:23632331
